# 17beta-Estradiol-2,3-quinone
KEGG compound C22357
Also called: Estradiol-2,3-quinone

Properties:
  Formula: C18H22O3
  Exact mass: 286.1569
  Mol weight: 286.36

Pathways:
  Chemical carcinogenesis - reactive oxygen species (map05208)

Cross-references:
  CAS: 42261-16-5
  PubChem: 497619717
